Drug: Exicorilant (USAN/INN)
KEGG drug D11665

Properties
  Formula: C26H23F4N7O3S
  Exact mass: 589.1519
  Mol weight: 589.57

Efficacy
  Antineoplastic, Glucocorticoid receptor antagonist

Targets
  NR3C1 (GR)

Pathways of the targets
  Neuroactive ligand-receptor interaction (hsa04080)

Classification
  Target-based classification of drugs > Nuclear receptors > Estrogen like receptors > 3-Ketosteroid receptor > NR3C1 (GR)

Comment
  Treatment of prostate cancer and other solid tumors

Cross-references
  CAS: 1781244-77-6
  PubChem: 405226532
